phthiocerol precursor (cpd16025) in ModelSEED biochemistry

formula C32H61O5, charge -1, mass 525.0

BiGG prephth

Formed in:
- H2O + phthiocerol precursor bound ACP <=> ACP + phthiocerol precursor (rxn10699)
Consumed in:
- ATP + CoA + H+ + phthiocerol precursor <=> PPi + AMP + phthiocerol precursor bound coenzyme A (rxn10688)
- H+ + phthiocerol precursor <=> CO2 + phthiodolone (rxn10762)